SPNS1 (Homo sapiens): relations recorded in Comparative Toxicogenomics Database
This database curates links between chemicals and genes. Its gene-to-gene pairs are inferred by rule, often only because both genes are linked to the same chemical, so the cited papers may not show a direct effect.

SPNS1 has its expression controlled by INS [PMID 28628672].
SPNS1 is affected by 2,2',4,4',5,5'-hexachlorobiphenyl [PMID 34627992]; 3-isobutyl-1-methyl-7H-xanthine [PMID 28628672]; FR900359 [PMID 37730182]; aflatoxin B1 [PMID 30157460]; benzo[a]pyrene [PMID 27901495, 30157460]; bisphenol A [PMID 25181051, 28628672, 29275510, 30248606, 33221593]; bisphenol F [PMID 28628672]; carbamazepine [PMID 25979313]; coumarin [PMID 35688186]; dexamethasone [PMID 28628672]; formaldehyde [PMID 23649840]; indometacin [PMID 28628672]; ivermectin [PMID 32959892]; methyl methanesulfonate [PMID 23649840]; quercetin [PMID 35688186]; sunitinib [PMID 31533062]; temozolomide [PMID 31758290]; valproic acid [PMID 17292431, 23179753, 25979313, 29154799].